Ortholog: photosystem II Psb27 protein
KEGG ortholog K08902
Symbol: psb27

Pathways
  Photosynthesis (map00195)
  Metabolic pathways (map01100)

Functional classification
  KEGG Orthology (KO) > Brite Hierarchies > Protein families: metabolism > Photosynthesis proteins
  Photosynthesis proteins > Photosystem and electron transport system > Photosystem II (P680 chlorophyll a) [OT] > Other common subunits

Genes in model organisms
  Arabidopsis thaliana (thale cress): PSB27
  Oryza sativa japonica (Japanese rice): 4332745
  Synechocystis sp. PCC 6803: psbZ

References
  Chen H et al. A Psb27 homologue in Arabidopsis thaliana is required for efficient repair of photodamaged photosystem II. Plant Mol Biol 61:567-75 (2006) doi:10.1007/s11103-006-0031-x
